Text mining of the figure suggests these Homo sapiens genes: PDSS1, PDSS2, COQ2, COQ3, COA7, COA5, COQ6, COQ10A, COQ9, COQ10B

Caption: Biosynthetic Pathway of Coenzyme Q10
Paper: A Nonsense Mutation in COQ9 Causes Autosomal-Recessive Neonatal-Onset Primary Coenzyme Q10 Deficiency: A Potentially Treatable Form of Mitochondrial Disease. Andrew J. Duncan, et al. Am J Hum Genet. 2009 May 15;84(5):558-566. PMC2681001, F1
Pathway figure: Biosynthetic Pathway of Coenzyme Q10
